Pathway: 3-deoxy-D-manno-octulosonate biosynthesis
Organism: Burkholderia mallei (strain SAVP1)

Class: Carbohydrate biosynthesis

Sub-pathway: 3-deoxy-D-manno-octulosonate from D-ribulose 5-phosphate
Step 2 of 3: 2-dehydro-3-deoxyphosphooctonate aldolase, gene kdsA (BMASAVP1_A2194), UniProt A1V5K3, EC 2.5.1.55
  D-arabinose 5-phosphate + phosphoenolpyruvate + H2O = 3-deoxy-alpha-D-manno-2-octulosonate-8-phosphate + phosphate [RHEA:14053]
  Location: Cytoplasm
  Evidence for the pathway: by sequence model
